Similar to glyceraldehyde 3-phosphate dehydrogenase (UniProt Q862S2, BMDBP01102)

Organism: Bos taurus
Type: enzyme
General function: Carbohydrate transport and metabolism

Associated metabolites:
NADH